PPI network and KEGG pathway analysis for the differentially expressed MAM proteins in PSD and PDZ rats
The ZiBuPiYin recipe regulates proteomic alterations in brain mitochondria-associated ER membranes caused by chronic psychological stress exposure: Implications for cognitive decline in Zucker diabetic fatty rats. Huiying Xu, et al. Aging (Albany NY). 2020 Dec 15;12(23):23698-23726. PMC7762487, Figure 8

PPI network and KEGG pathway analysis for the differentially expressed MAM proteins in PSD and PDZ rats. Intricate PPI networks among the differential proteins in the PSD:ZDF (A) and PDZ:PSD (B) groups. Balls represent proteins, some of which are increased (red balls), others decreased (green balls). KEGG pathway enrichment analysis for differential proteins in the PSD:ZDF (C) and PDZ:PSD (D) rats. Alzheimer's disease pathway map in PSD:ZDF (E) and PDZ:PSD (F) rats, respectively. Oxidative phosphorylation pathway map in PSD:ZDF (G) and PDZ:PSD (H) rats, respectively. The upregulated and downregulated proteins are labeled in pink and green, respectively.

Possible Homo sapiens genes, matched automatically to the figure's text: MT-CO2, CAPZA2, STX12, TMED10, CTSD, MAPK1, GAPDH, RALA, GNG12, PKM, PSAP, PSMD2, MT-ND2, EEF1A2, NEFL, HEPACAM, MAG, OMG, VAPA, RHOG, APOE, GAN, APOO
